Pathway: hyaluronan biosynthesis
Organism: Streptococcus pyogenes serotype M3 (strain SSI-1)

Class: Glycan biosynthesis

Member: Hyaluronan synthase, gene hasA (SPs1847), UniProt P0DB61, EC 2.4.1.212
  [hyaluronan](n) + UDP-N-acetyl-alpha-D-glucosamine = N-acetyl-beta-D-glucosaminyl-(1->4)-[hyaluronan](n) + UDP + H(+) [RHEA:20465]
  N-acetyl-beta-D-glucosaminyl-(1->4)-[hyaluronan](n) + UDP-alpha-D-glucuronate = [hyaluronan](n+1) + UDP + H(+) [RHEA:12528]
  Cofactors: Mg(2+)
  Location: Cell membrane; Multi-pass membrane protein
  Function: Glycosaminoglycan synthesis. The hyaluronic acid capsule is involved in the pathogenicity of group A Streptococci; it may be the major virulence determinant (By similarity).
